TRIM15
Type: protein
Organism: Homo sapiens
Identifier: Q9C019
Protein name: E3 ubiquitin-protein ligase TRIM15

Curated causal relations that act on it:
- Ub:E2 (complex: E2 conjugating enzyme, Ubiquitin) up-regulates the activity of TRIM15 by ubiquitination.
  Evidence (PMID 34199813; Homo sapiens): The ubiquitination process is mediated sequentially by three classes of enzymes consisting of a Ub-activating enzyme E1, a Ub-conjugating enzyme E2, and a Ub ligase E3. Ub is first activated by E1 in an adenosine 5′-triphosphate (ATP)-dependent manner t